MNXR165895: lipoyl(octanoyl) transferase

Reaction: octanoyl-[ACP] (MNXM1091247) + L-lysyl-[protein] (MNXM1091310) = holo-[ACP] (MNXM1091285) + N(6)-octanoyl-L-lysyl-[protein] (MNXM1091339)
Not balanced or not checked.
EC numbers: 2.3.1.181 (lipoyl(octanoyl) transferase)

The same reaction in each source database:
- Rhea 17665: octanoyl-[ACP] + L-lysyl-[protein] = N(6)-octanoyl-L-lysyl-[protein] + holo-[ACP] + H(+)
